DEFB4B
Organism: Homo sapiens

Receptors in cell-cell communication lists:
1. CCR6 (C-C chemokine receptor type 6): listed by CellTalkDB, ConnectomeDB2025, Guide to Pharmacology (via LIANA), ICELLNET v2, LIANA consensus, NicheNet v1, NicheNet v2, Ramilowski 2015, connectomeDB2020, iTALK; Chemokine; secreted ligand; literature supported; PMID 10521347, 20483750, 26198319
2. CCR2 (C-C chemokine receptor type 2): listed by ConnectomeDB2025, ICELLNET v2; Chemokine; PMID 20483750
3. TLR4 (Toll-like receptor 4): listed by ICELLNET v2, LIANA consensus; Innate immune: TLR; PMID 19735472